Phospholipase D3 (gene PLD3, UniProt Q2KJJ8, BMDBP00834)

Organism: Bos taurus
Type: enzyme
EC: 3.1.16.1, 2.3.1.-
General function: Involved in NAPE-specific phospholipase D activity
Specific function: May be involved in APP processing.

Associated metabolites:
Choline